Organism: Homo sapiens
Source: OmniPath curated transcription factor targets

Targets, with the resources that list them (8):
- TP53 (tumor protein p53): TRRUST; PMID 22387547
- XPA (XPA, DNA damage recognition and repair factor): TRRUST; PMID 24953096
- LAMTOR5 (late endosomal/lysosomal adaptor, MAPK and MTOR activator 5): TRRUST; PMID 22387547
- BCL2 (BCL2 apoptosis regulator): TRRUST; PMID 22387547
- CDKN1A (cyclin dependent kinase inhibitor 1A): TRRUST; PMID 22387547
- BAX (BCL2 associated X, apoptosis regulator): TRRUST; PMID 22387547
- E2F1 (E2F transcription factor 1): TRRUST; PMID 9400991
- CPD (carboxypeptidase D): TRRUST; PMID 12713809

Transcription factor: ERCC2 (ERCC excision repair 2, TFIIH core complex helicase subunit)
